Reaction: L-proline + L-valine + L-tryptophan = Tryptophanyl-Prolyl-Valine + 2 H2O
Mass and charge balanced.
Compounds:
- L-proline (MNXM114; chebi:60039), C5H9NO2, charge 0, SMILES O=C([O-])[C@@H]1CCC[NH2+]1
- L-valine (MNXM199; chebi:57762), C5H11NO2, charge 0, SMILES CC(C)[C@H]([NH3+])C(=O)[O-]
- L-tryptophan (MNXM741553; chebi:57912), C11H12N2O2, charge 0, SMILES [NH3+][C@@H](CC1=CNC2=C1C=CC=C2)C(=O)[O-]
- Tryptophanyl-Prolyl-Valine (MNXM744947; biggM:trpproval), C21H28N4O4, charge 0, SMILES CC(C)[C@@H](NC(=O)[C@H]1CCCN1C(=O)[C@H](N)CC1=CNC2=C1C=CC=C2)C(=O)O
- H2O (WATER; mnx:WATER), H2O, charge 0, SMILES [H]O[H]

The same reaction in each source database:
- BiGG: L-Proline + L-Tryptophan + L-Valine = 2 H2O H2O + Tryptophanyl-Prolyl-Valine
- VMH: 2 Water + Tryptophanyl-Prolyl-Valine => L-tryptophan + L-proline + L-valine

Names: Metabolism (Formation/Degradation) of TrpProVal

Source identifiers: BiGG TRPPROVALr, VMH TRPPROVALr
MetaNetX MNXR163089
